KSR1 homooligomer complex (Kinase suppressor of Ras 1, KSR1, UniProt Q8IVT5)

Organism: Homo sapiens

Function:
Location-regulated scaffolding protein connecting MEK to RAF. Promotes MEK and RAF phosphorylation and activity through assembly of an activated signaling complex. By itself, it has no demonstrated kinase activity